Organism: Nautilia profundicola (strain ATCC BAA-1463 / DSM 18972 / AmH)

Sub-pathway: dUMP from dCTP (dUTP route)
Step 1 of 2: dCTP deaminase, gene dcd (NAMH_0055), UniProt B9L789, EC 3.5.4.13
  dCTP + H2O + H(+) = dUTP + NH4(+) [RHEA:22680]
  Function: Catalyzes the deamination of dCTP to dUTP.
  Evidence for the pathway: by sequence model
Step 2 of 2: Deoxyuridine 5'-triphosphate nucleotidohydrolase, gene dut (NAMH_0358), UniProt B9L823, EC 3.6.1.23
  dUTP + H2O = dUMP + diphosphate + H(+) [RHEA:10248]
  Cofactors: Mg(2+)
  Evidence for the pathway: by sequence model

Pathway: dUMP biosynthesis (pyrimidine metabolism) in Nautilia profundicola (strain ATCC BAA-1463 / DSM 18972 / AmH).
